A biochemical reaction

[Equation]
trans,trans-Farnesyl diphosphate + H2O <=> 4-epi-Cubebol + Diphosphate

[Compounds]
H2O (C00001, H2O)
Diphosphate (C00013, H4P2O7)
trans,trans-Farnesyl diphosphate (C00448, C15H28O7P2)
4-epi-Cubebol (C21690, C15H26O)

The reaction described above: (2E,6E)-farnesyl-diphosphate diphosphate-lyase (cyclizing, 4-epi-cubebol-forming)
KEGG reaction R11835

[Enzymes]
4-epi-cubebol synthase (EC 4.2.3.170)

[Cross-references]
RHEA: 54051
